Ortholog: sulfonate transport system substrate-binding protein
KEGG ortholog K15553
Symbol: ssuA

Pathways:
* Sulfur metabolism (map00920)
* ABC transporters (map02010)

Functional classification:
* KEGG Orthology (KO) > Brite Hierarchies > Protein families: signaling and cellular processes > Transporters
* Transporters > ABC transporters, prokaryotic type > Mineral and organic ion transporters > Sulfonate transporter

Genes in model organisms:
* Escherichia coli K-12 MG1655: ssuA
* Bacillus subtilis subsp. subtilis 168: ssuA
* Pseudomonas aeruginosa PAO1: PA0186, PA2296, PA2309, PA2594, PA2595, PA2596, PA2599, PA3445, PA3449

Cross-references:
* COG: COG0715
* TC: 3.A.1.17.2

References:
* Endoh T et al. Characterization and identification of genes essential for dimethyl sulfide utilization in Pseudomonas putida strain DS1. Appl Microbiol Biotechnol 62:83-91 (2003) doi:10.1007/s00253-003-1233-7
* Eichhorn E et al. Deletion analysis of the Escherichia coli taurine and alkanesulfonate transport systems. J Bacteriol 182:2687-95 (2000) doi:10.1128/JB.182.10.2687-2695.2000
